Receptor: GPC6
Organism: Homo sapiens
Protein name: Glypican-6

Ligands in cell-cell communication lists:
APOA1 (Apolipoprotein A-I): listed by NicheNet v1; predicted
FGF1 (Fibroblast growth factor 1): listed by NicheNet v1; predicted
FGFR4 (Fibroblast growth factor receptor 4): listed by Cellinker (via LIANA)
LRRTM4 (Leucine-rich repeat transmembrane neuronal protein 4): listed by ConnectomeDB2025; inferred from the human pair; PMID 23911103
SHH (Sonic hedgehog protein): listed by ConnectomeDB2025; inferred from the human pair; PMID 28696225
TNFRSF11B (Tumor necrosis factor receptor superfamily member 11B): listed by Cellinker (via LIANA)